Pathway figure: Takotsubo Cardiomyopathy and Stressed Heart Morphology: Molecular, Hemodynamic, and Imaging Intersections
Paper: Takotsubo Cardiomyopathy and Stressed Heart Morphology: Molecular, Hemodynamic, and Imaging Intersections. Omar Atef Abdelhamid Mahmoud, et al. J Clin Med. 2025 Nov;14(21). PMC12610831, F5

Caption: TTC apical ballooning underlying the mechanical mechanism involves Adrenergic signaling and the AKT pathway
